Reaction: (2S)-7-hydroxyflavanone (MNXM30934) = 2',4'-dihydroxychalcone (MNXM732793)
Mass and charge balanced.

The same reaction in each source database:
- Rhea: 2',4'-dihydroxychalcone = (2S)-7-hydroxyflavanone
- SABIO-RK: 2',4'-Dihydroxychalcone = 7-Hydroxyflavanone

Names: chalcone isomerase
EC numbers: 5.5.1.6 (chalcone isomerase)
Source identifiers: Rhea 80019, SABIO-RK 13492
MetaNetX MNXR132078
